Regulon: HrcA regulon
Species: Alcanivorax borkumensis SK2
Database: RegPrecise 3
Biological process: Heat shock response
Effector: Heat shock
Regulator family: HrcA
Regulator locus tag: ABO_0312
Regulog: HrcA - Oceanospirillales/Alteromonadales
Regulator type: Transcription factor
Regulation mode: repressor
Size: 3 genes in 2 operons
Method: comparative genomics reconstruction; positions are relative to the first gene's start codon

Regulated operons:
- rpoH. Site: TTAGCACTCTATTAATTGGAGTGCTAA at -71 (score 8.1). Genes: rpoH (ABO_2569): Heat shock response RNA polymerase sigma factor RpoH (Sigma 32).
- groS-groL. Site: TTAGCACTCCACTCATGAGAGTGCTAA at -96 (score 8). Genes: groS (ABO_0633): Heat shock protein 60 family co-chaperone GroES; groL (ABO_0634): Heat shock protein 60 family chaperone GroEL.
